Organism: Homo sapiens

Complexes listed under this subunit:
- [this subunit] x6 [PDB; PDB:7v21, PDB:7ulw, PDB:7v1y, PDB:7v1z]

Subunit: LACTB